# Cobalamin regulon

Organism: Jannaschia sp. CCS1
Source: RegPrecise 3
Regulator type: RNA regulatory element
Size: 12 genes in 2 operons
Method: comparative genomics reconstruction; positions are relative to the first gene's start codon

Regulated operons:
- cbiW-btuF-btuC-btuD. Element: CTGAAATCAAACTGG... at -273 (score 140.2). Genes: cbiW (Jann_2250): hypothetical protein; btuF (Jann_2249): ABC transporter (iron.B12.siderophore.hemin) , periplasmic substrate-binding component; btuC (Jann_2248): ABC transporter (iron.B12.siderophore.hemin) , permease component; btuD (Jann_2247): ABC transporter (iron.B12.siderophore.hemin) , ATP-binding component.
- cfrX-cobW-engA-cobN-cobG-cbiC-cbiL-cbiH. Element: TGAACAGGGTCACGG... at -221 (score 141.5). Genes: cfrX (Jann_2934): Predicted metal-binding protein; cobW (Jann_2933): CobW GTPase involved in cobalt insertion for B12 biosynthesis; engA (Jann_2932): hypothetical protein; cobN (Jann_2931): CobN component of cobalt chelatase involved in B12 biosynthesis; cobG (Jann_2930): Cobalamin biosynthesis protein CobG; cbiC (Jann_2929): Cobalt-precorrin-8x methylmutase (EC 5.4.1.2); cbiL (Jann_2928): Cobalt-precorrin-2 C20-methyltransferase (EC 2.1.1.130); cbiH (Jann_2927): Cobalt-precorrin-3b C17-methyltransferase.

Biological process: Cobalamin biosynthesis
Effector: Adenosylcobalamin
Regulator family: RF00174
Regulog: Cobalamin - Rhodobacterales
